methylphosphothioglycerate phosphatase
Rhea reaction RHEA:16081

Enzyme classification: EC 3.1.3.14, methylphosphothioglycerate phosphatase
Equation: (2R)-S-methyl-3-phospho-1-thioglycerate + H2O = (2R)-S-methyl-1-thioglycerate + phosphate
Left side:
- (2R)-S-methyl-3-phospho-1-thioglycerate [S-methyl 3-O-phosphonato-1-thio-D-glycerate(2−)]: CHEBI:57551; formula C4H7O6PS, charge -2; SMILES CSC(=O)[C@H](O)COP(=O)([O-])[O-]
- H2O [water]: CHEBI:15377; formula H2O, charge 0; SMILES O
Right side:
- (2R)-S-methyl-1-thioglycerate [S-methyl D-thioglycerate]: CHEBI:17163; formula C4H8O3S, charge 0; SMILES CSC(=O)[C@H](O)CO
- phosphate [hydrogenphosphate]: CHEBI:43474; formula HO4P, charge -2; SMILES O=P([O-])([O-])O
Reaction SMILES (left to right): CSC(=O)[C@H](O)COP(=O)([O-])[O-].[H]O[H]>>CSC(=O)[C@H](O)CO.O=P([O-])([O-])O
Status: approved, chemically balanced.
Gene Ontology function: GO:0047382 methylphosphothioglycerate phosphatase activity
Cross-references: MetaCyc 3.1.3.14-RXN; KEGG R04317

Literature: PMID:13345808
